# Type IV RTKs: VEGF (vascular endothelial growth factor) receptor family
Class: catalytic receptor

Members:
fms related receptor tyrosine kinase 1: FLT1 (fms related receptor tyrosine kinase 1)
kinase insert domain receptor: KDR (kinase insert domain receptor)
fms related receptor tyrosine kinase 4: FLT4 (fms related receptor tyrosine kinase 4)